A drug group

## Class
  Cardiovascular agent
  DG01466  Adrenergic receptor antagonist
  DG01464  beta-Adrenergic receptor antagonist (Beta blocker)
  DG01653  Antiarrhythmics
  DG01806  Class II antiarrhythmic agent

This drug group is Oxprenolol.
KEGG drug group DG00304

## Members
  D08318  Oxprenolol (INN)
  D01806  Oxprenolol hydrochloride (JP18/USP)

## Comment
  ATC code: C07AA02
